MNXR162022: Phospholipid: diacylglycerol acyltransferase (16:0/16:1(9Z)/16:0)

Reaction: 1,2-Diacyl-sn-glycerol(16:0/16:1(9Z)) + Phosphatidylethanolamine(18:0/16:0) = Triacylglycerol (16:0/16:1(9Z)/16:0) + 1-octadecanoyl-sn-glycero-3-phosphoethanolamine
Not balanced or not checked.
Compounds:
- 1,2-Diacyl-sn-glycerol(16:0/16:1(9Z)) (MNXM1091511; biggM:12dgr1601619Z)
- Phosphatidylethanolamine(18:0/16:0) (MNXM1093867; biggM:pe180160)
- Triacylglycerol (16:0/16:1(9Z)/16:0) (MNXM1094176; biggM:tag1601619Z160)
- 1-octadecanoyl-sn-glycero-3-phosphoethanolamine (MNXM722840; chebi:75036), C23H48NO7P, charge 0, SMILES CCCCCCCCCCCCCCCCCC(=O)OC[C@@H](O)COP(=O)([O-])OCC[NH3+]

The same reaction in each source database:
- BiGG PLDAGAT_PALM_HDE_PALM_PE_12_c (Phospholipid: diacylglycerol acyltransferase (16:0/16:1(9Z)/16:0)): 1-Acyl-sn-glycero-3-phosphoethanolamine (n-C18:0) + Triacylglycerol (16:0/16:1(9Z)/16:0) = 1,2-Diacyl-sn-glycerol(16:0/16:1(9Z)) + Phosphatidylethanolamine(18:0/16:0)
